SNTB1 (syntrophin, beta 1 (dystrophin-associated protein A1, 59kDa, basic component 1))
Signalling relations curated in SPIKE. Organism: Homo sapiens.

- Upstream: CREB1 activates (+) SNTB1 by transcription regulation. CREB1 TF target genes [Sherman 2010, PMID 20864035]
- Interacts with: UTRN (Y2H) [PMID 8576247, 17145710]; DMD (Y2H) [PMID 17145710]; DTNA (IP) [PMID 16713569]; HEATR6 [PMID 16192269]; ABCA1 (Y2H) [PMID 17145710]